trak1b (ZFIN:ZDB-GENE-150910-1)
GO-CAM causal activity model. Organism: Danio rerio.

Other statements:
- trak1b (located in cytoplasm) [direct assay: PMID 25139857]